27-Hydroxycholesterol (Homo sapiens): relations recorded in Comparative Toxicogenomics Database

27-Hydroxycholesterol is produced from cholesterol.